MIBiG BGC0002409: frankobactin A1, frankobactin A2, frankobactin A3, frankobactin B1 and 3 more

Organism: Frankia sp. CH37 (NCBI taxon 683308)
Biosynthetic class: NRPS, Type I
Locus: JADBID010000001.1, positions 1401852-1443553
Annotation: completeness unknown, quality questionable.

Compounds
frankobactin A1: SMILES C[C@@H](O)[C@@H](NC(=O)CCNC(=O)[C@@H]1COC(C2=CC=CC=C2O)=N1)C(=O)N(C)[C@@H](CCCNO)C(=O)N[C@@H](CCCN)C(=O)N[C@@H](CCCN(O)C=O)C(=O)O; database ids npatlas:NPA033069
frankobactin A2: SMILES C[C@H]1OC(=O)[C@H](CCCN(O)C=O)NC(=O)[C@H](CCCN)NC(=O)[C@H](CCCNO)N(C)C(=O)[C@@H]1NC(=O)CCNC(=O)[C@@H]1COC(C2=CC=CC=C2O)=N1; database ids npatlas:NPA033070
frankobactin A3: SMILES C[C@@H](O)[C@@H](NC(=O)CCNC(=O)[C@H](CO)NC(=O)C1=CC=CC=C1O)C(=O)N(C)[C@@H](CCCNO)C(=O)N[C@@H](CCCN)C(=O)N[C@@H](CCCN(O)C=O)C(=O)O; database ids npatlas:NPA033071
frankobactin B1: SMILES C[C@@H](O)[C@@H](NC(=O)CNC(=O)[C@@H]1COC(C2=CC=CC=C2O)=N1)C(=O)N(C)[C@@H](CCCNO)C(=O)N[C@@H](CCCN)C(=O)N[C@@H](CCCN(O)C=O)C(=O)O; database ids npatlas:NPA033072
frankobactin B2: SMILES C[C@H]1OC(=O)[C@H](CCCN(O)C=O)NC(=O)[C@H](CCCN)NC(=O)[C@H](CCCNO)N(C)C(=O)[C@@H]1NC(=O)CNC(=O)[C@@H]1COC(C2=CC=CC=C2O)=N1; database ids npatlas:NPA033073
frankobactin B3: SMILES C[C@@H](O)[C@@H](NC(=O)CNC(=O)[C@H](CO)NC(=O)C1=CC=CC=C1O)C(=O)N(C)[C@@H](CCCNO)C(=O)N[C@@H](CCCN)C(=O)N[C@@H](CCCN(O)C=O)C(=O)O; database ids npatlas:NPA033074
frankobactin C1: SMILES CC(=O)N(O)CCC[C@H](NC(=O)[C@H](CCCN)NC(=O)[C@H](CCCNO)N(C)C(=O)[C@H](NC(=O)CCNC(=O)[C@@H]1COC(C2=CC=CC=C2O)=N1)[C@@H](C)O)C(=O)O; database ids npatlas:NPA033075

Genes, in cluster order
IHE48_05520 (MBE3200457.1; 525 aa, + strand): AMP-binding protein. predicted role: biosynthetic; domain order AMP-binding
IHE48_05525 (MBE3200458.1; 231 aa, - strand): FadR family transcriptional regulator. predicted role: regulatory
IHE48_05530 (MBE3200459.1; 574 aa, + strand): 2-isopropylmalate synthase. predicted role: biosynthetic; domains HMGL-like
IHE48_05535 (MBE3200460.1; 175 aa, + strand): hypothetical protein
IHE48_05540 (MBE3200461.1; 755 aa, + strand): ATP-binding cassette domain-containing protein. predicted role: transport
IHE48_05545 (MBE3200462.1; 600 aa, - strand): ABC transporter ATP-binding protein. predicted role: transport
IHE48_05550 (MBE3200463.1; 607 aa, - strand): ABC transporter ATP-binding protein. predicted role: transport
IHE48_05555 (MBE3200464.1; 575 aa, + strand): ABC transporter ATP-binding protein. predicted role: transport
IHE48_05560 (MBE3200465.1; 575 aa, + strand): ABC transporter ATP-binding protein. predicted role: transport
IHE48_05565 (MBE3200466.1; 6590 aa, + strand): non-ribosomal peptide synthetase. predicted role: biosynthetic; domain order Condensation_LCL - AMP-binding - PCP - Condensation_DCL - AMP-binding - PCP - Epimerization - Condensation_DCL - AMP-binding - nMT - PCP - Condensation_LCL - AMP-binding - PCP - Condensation_LCL - PCP - Epimerization
IHE48_05570 (MBE3200467.1; 588 aa, + strand): amino acid adenylation domain-containing protein. predicted role: biosynthetic, additional; domain order AMP-binding
IHE48_05575 (MBE3200468.1; 163 aa, + strand): aspartate 1-decarboxylase. EC 4.1.1.11
IHE48_05580 (MBE3200469.1; 46 aa, - strand): hypothetical protein
IHE48_05585 (MBE3200470.1; 245 aa, + strand): SDR family oxidoreductase. predicted role: biosynthetic, additional
IHE48_05590 (MBE3200471.1; 187 aa, - strand): TetR/AcrR family transcriptional regulator. predicted role: regulatory
IHE48_05595 (MBE3200472.1; 331 aa, + strand): alpha/beta hydrolase. predicted role: biosynthetic, additional

References: PMID 33789052, doi:10.1021/acs.jnatprod.0c01291